The Ethanol Utilization/Transport (Eut) Protein Family (TC 9.B.75)
============================================================

Transporter Classification Database family. Class 9: Incompletely Characterized Transport Systems; subclass 9.B: Putative transport proteins.

This family includes several proteins of various lengths that have been implicated in ethanol metabolism. One of these is EutQ (233 aas; pfam06249; COG4766), annotated as being involved in ethanol utilization. It is an aceetate kinase, not a transporter (Moore and Escalante-Semerena 2016). This family may include Cupin2 of Burkholderia phymatum (147 aas; gi#11827465), WhiEII of Streptomyces coelicolor (157 aas; P23157) concerned with pigmentation, and Orf116 of Arthobacter nicotinovorans (116 aas), but these proteins are distanly related to each other if at all. Homology has not been established, and none of them may have TMSs.